EC 1.13.11.63: beta-carotene 15,15'-dioxygenase (BRENDA) (part 2 of 3)
Source tissue in Rattus norvegicus: intestine activity is 20-30% greater in vitamin-A deficient animals than in the controls [Villard 1986]; intestine (mucosa) [Lakshman 1989, Goodman 1967, Lietz 2010]; intestine [Goodman 1969, Grolier 1997, Takitani 2008a, Takitani 2008b, Takitani 2016]; liver [Goodman 1969, Takitani 2008a, Takitani 2008b, Takitani 2016]; small intestine [During 1999]; intestine (high expression, expression in small intestine is increased by vitamin A deficiency. Upregulation is suppressed by all-trans retinoic acid or 9-cis retinoic acid) [Takitani 2006]; kidney (low expression) [Takitani 2006]; liver (high expression, expression is suppressed by all-trans retinoic acid) [Takitani 2006]; lung (high expression, expression is increased by vitamin A deficiency. Upregulation is suppressed by all-trans retinoic acid or 9-cis retinoic acid) [Takitani 2006]; testis (low expression) [Takitani 2006]; intestine (activity of enzyme in intestinal mucosa is higher after feeding with oleic acid or eicosapentanoic acid than with linoleic acid) [Raju 2006]; kidney [Takitani 2008a, Takitani 2016]; jejunum [Takitani 2008b]; plasma [Takitani 2008b]; testis [Takitani 2008b, Takitani 2016]; colon [Lietz 2010]; epithelial cell (of several tissues including stomach, intestine, colon, prostate glands, and endometrium) [Lietz 2010]; kidney (high level, in distal and proximal tubular structures) [Lietz 2010]; liver (high level) [Lietz 2010]; BCMO1 expression in the exocrine portion of the pancreas, epidermis of the skin, and ciliary body pigment epithelia and RPE of the eye [Lietz 2010]; ovary [Lietz 2010]; prostate gland [Lietz 2010]; skeletal muscle [Lietz 2010]; skin (epidermis) [Lietz 2010]; stomach [Lietz 2010]; testis (Leydig and Sertoli cells) [Lietz 2010]; uterine endometrium [Lietz 2010]; intestinal mucosa [Lietz 2012]; endothelial cell [Raghuvanshi 2015]; epithelial cell [Raghuvanshi 2015, Takitani 2016]; hepatocyte [Raghuvanshi 2015, Takitani 2016]; intestine (immunohistochemistry shows strong BCO1 immunoreactivity in the duodenum, particularly in Brunner's glands) [Raghuvanshi 2015]; liver (BCO1 is highly expressed in hepatocytes, mucosal epithelium, hepatic stellate cells, and portal endothelial cells in liver) [Raghuvanshi 2015]; McArdle-RH7777 cell [Raghuvanshi 2015]; cellular expression and localization of BCO1 and BCO2 proteins in rat liver and intestine, immunohistochemic analysis, overview. BCO1 shows diffuse presence along epithelia with strong immunoreactivity in endothelial cells and in certain epithelial cells, possible intestinal retinoid storage cells [Raghuvanshi 2015]
Source tissue in Rattus norvegicus: stellate cell [Raghuvanshi 2015]; lung [Takitani 2016]; tissue expression levels of the enzyme with and without dehydroepiandrosterone addition, overview [Takitani 2016]; liver (fetal) [Takahashi 2015]; lung (left, fetal) [Takahashi 2015]; quantitative real-time PCR expression analysis, no difference in the trophoblastic BCMO1 and 2 immunoreactivity in congenital diaphragmatic hernia, CDH, placenta compared to controls [Takahashi 2015]; placenta (maternal) [Takahashi 2015]
Subunits in Rattus norvegicus: x * 64000, SDS-PAGE [Takitani 2006]; x * 100000-200000 [Lietz 2010]
Molecular weight in Rattus norvegicus: 64000 Da (x * 64000, SDS-PAGE) [Takitani 2006]
pH optimum in Rattus norvegicus: 7.7 [Goodman 1969, Lietz 2010]; 7.5-8 [Goodman 1967]
Temperature optimum in Rattus norvegicus: 37 °C [Lietz 2010]
Thermal stability in Rattus norvegicus: 64 °C (55 seconds, complete inactivation of intestinal enzyme) [Goodman 1969]
Stability in Rattus norvegicus: liver enzyme may be frozen and thawed repeatedly without loss of activity [Goodman 1969]
Cloning in Rattus norvegicus: from intestinal cDNA library [Takitani 2006]; gene bco1, quantitative real-time PCR enzyme expression analysis [Takitani 2016]; isozyme Bcmo1, quantitative real-time PCR expression analysis [Takahashi 2015]; isozyme Bcmo2, quantitative real-time PCR expression analysis [Takahashi 2015]
Purification in Rattus norvegicus: partial [Goodman 1967]
Application in Rattus norvegicus: medicine (Modulation of intestinal beta-carotene uptake and its conversion to vitamin A using specific fatty acids. Improved absorption and metabolism of beta-carotene by feeding mixed micelles with oleic acid or eicosapentanoic acid compared with linoleic acid) [Raju 2006]; medicine (changes in the metabolism of retinol and beta-carotene might have an important role in the protection against the development of nephrosis) [Takitani 2008a]; medicine (BCM gene expression in the liver and intestine might affect retinol levels in type 2 diabetes) [Takitani 2008b]
Names used in Rattus norvegicus: betaCDIOX [Grolier 1997]; BCM [Takitani 2008a, Takitani 2008b]; beta-carotene 15,15'-monooxygenase [Takitani 2008a, Takitani 2008b, Takitani 2016]; Bcmo1 [Lietz 2010, Lietz 2012, Takitani 2016, Takahashi 2015]; beta,beta-carotene 15,15'-monooxygenase 1 [Lietz 2010]; beta,beta-carotene 15,15'-monooxygenase-1 [Lietz 2010]; beta,beta-carotene 15,15-monooxygenase 1 [Lietz 2012]; BCO1 [Raghuvanshi 2015]; Bcmo2 [Takahashi 2015]; beta-carotene-15,15'-oxygenase-1 [Takahashi 2015]; beta-carotene-15,15'-oxygenase-2 [Takahashi 2015]

Protein in Mus musculus: Bco1 (Q9JJS6) [Redmond 2001, Seino 2008, Kim 2007, Amengual 2013, Lietz 2012, Lee 2014, Smith 2016, Kim 2015]; Bco1 (Q9JJS6) (recombinant enzyme) [Poliakov 2005]; studied in [Fierce 2008, Oberhauser 2008, Lietz 2010]; Bco1 (Q9JJS6) (gene Bcmo1) [Pham 2013, Kowatz 2013, Amengual 2011]
Natural substrates and products in Mus musculus: beta-carotene + O2 -> retinal (crucial enzyme in development and metabolism that governs the de novo entry of vitamin A from plant-derived precursors, enzyme may play a critical role in gastrulation) [Redmond 2001]; beta-carotene + O2 -> retinal (enzyme may play a critical role in gastrulation) [Redmond 2001]; beta-carotene + O2 -> all-trans-retinal (BCMO1 is a key enzyme in the pathway of retinoid synthesis from carotenoids, and is responsible for metabolically limiting the amount of intact beta-carotene that can be absorbed by mice from their diet, regulation of BCMO1 activity, overview) [Fierce 2008]; beta-carotene + O2 -> retinal [Seino 2008]; beta-carotene + O2 -> 2 retinal [Lietz 2010]; beta-carotene + O2 -> 2 all-trans-retinal [Pham 2013, Kowatz 2013, Amengual 2013, Lietz 2012, Amengual 2011, Lee 2014, Smith 2016, Kim 2015]; beta-apo-10'-carotenol + O2 -> ? (beta-apo-10'-carotenol is the major long-chain beta-apocarotenoid in mouse liver) [Amengual 2013]; 25-hydroxycholesterol is a secondary autoxidation product derived from 3beta-hydroxy-cholest-5-ene-25-hydroperoxide, a hydroperoxide identified in air-aged cholesterol [Amengual 2011]
Substrates and products in Mus musculus: beta-carotene + O2 -> retinal [Redmond 2001]; beta-carotene + O2 -> 2 all-trans-retinal [Redmond 2001]; beta-carotene + O2 -> all-trans-retinal [Poliakov 2005, Fierce 2008]; beta-carotene + O2 -> 13-cis-retinal + all-trans-retinal [Oberhauser 2008]; beta-carotene + O2 -> 2 retinal (tyrosine Y235 and Y326 in mouse BCMO1 fix the position of the substrate on the two sides of the 15,15'-double bond most likely due to a mechanism implicating cation pi-stabilization) [Lietz 2010]; symmetric cleavage by BCO1 yields retinoids, i.e. beta-15'-apocarotenoids, C20 [Amengual 2013]; beta-carotene + O2 -> 2 all-trans-retinal (BCMO1 cleaves at the central 15,15' position of the polyene chain producing two molecules of retinal) [Lietz 2012]; substrate specificity for BCMO1, overview. BCMO1 requires at least one unsubstituted beta-ionone ring for the cleavage of carotenoid substrates, but also the presence and position of methyl groups on the polyene chain are important. Therefore, activity is limited mainly to alpha- and beta-carotene, beta-apo-carotenals and beta-cryptoxanthin [Lietz 2012]
Metals and ions in Mus musculus: Iron (required) [Poliakov 2005]; Fe2+ (required) [Lietz 2010]; Fe2+ (the enzyme is a non-heme iron oxygenase) [Kowatz 2013]; Fe2+ (the enzyme requires Fe2+ as an essential cofactor that binds to four conserved histidine residues in the active centre. Fe2+ is coordinated by the four histidines, water and molecular oxygen forming an octahedral arrangement with cation-pi stabilisation by Y235 and Y326 in the BCMO1 active site) [Lietz 2012]
Activators (+) in Mus musculus: type I cellular retinol-binding protein (i.e. RBP1, RBP1, but not RBP2, is required for the transport of water-insoluble substrates of retinoid pathway enzymes, e.g. of BCMO1, into the cell, and acts as an intracellular sensor of retinoid status that, when present as apo-RBP1, stimulates BCMO1 activity and the conversion of carotenoids to retinoids) [Fierce 2008]
Inhibitors (-) in Mus musculus: Diphenylamine (non-competitive inhibition) [Lietz 2010]
KM in Mus musculus: 0.06 mM for beta-carotene (pH 8.0, 37°C) [Redmond 2001]; 0.0009 mM for beta-carotene (mutant E140A, pH 8.0, 37°C) [Poliakov 2005]; 0.0012 mM for beta-carotene (wild-type, pH 8.0, 37°C) [Poliakov 2005]; 0.0023 mM for beta-carotene (mutant E450A, pH 8.0, 37°C) [Poliakov 2005]; 0.0027 mM for beta-carotene (mutant H58A, pH 8.0, 37°C) [Poliakov 2005]; 0.0033 mM for beta-carotene (mutant E314A, pH 8.0, 37°C) [Poliakov 2005]; 0.0047 mM for beta-carotene (mutant D52A, pH 8.0, 37°C) [Poliakov 2005]; 0.006 mM for beta-carotene (pH 7.5-8.0, 37°C, recombinant enzyme) [Lietz 2010]
kcat in Mus musculus: 0.0001 s-1 for beta-carotene [Redmond 2001]
Specific activity in Mus musculus: 0.51 µmol/min/mg (pH 9.0, 36°C) [Kim 2007]
Function in Mus musculus: physiological function (crucial enzyme in development and metabolism that governs the de novo entry of vitamin A from plant-derived precursors) [Redmond 2001]; malfunction (cardiac dysfunction in beta-carotene-15,15-dioxygenase-deficient mice is associated with altered retinoid and lipid metabolism. Bco1-/- mice show an increase in heart levels of retinol, nonesterified fatty acids, and ceramides and a decrease in heart triglycerides. These lipid changes are accompanied by elevations in levels of genes important to retinoid metabolism, specifically retinol dehydrogenase 10 and retinol-binding protein 4, as well as genes involved in lipid metabolism, including peroxisome proliferator-activated receptor-gamma, lipoprotein lipase, Cd36, stearoyl-CoA desaturase 1, and fatty acid synthase. The mutant mice show compromised heart function. But the total absence of Bco1 does not substantially affect beta-apo-carotenoid concentrations in the heart. Phenotype, overview) [Lee 2014]; physiological function (dietary carotenoids like beta-carotene are converted within the body either to retinoid, via beta-carotene-15,15'-dioxygenase (BCO1), or to beta-apo-carotenoids, via beta-carotene-9',10'-oxygenase 2. Some beta-apo-carotenoids are potent antagonists of retinoic acid receptor (RAR)-mediated transcriptional regulation, which is required to ensure normal heart development and functions. BCO1 modulates heart metabolism and function, possibly by altering levels of cofactors required for the actions of nuclear hormone receptors) [Lee 2014]; malfunction (mice lacking beta-carotene-15,15'-dioxygenase exhibit reduced serum testosterone, prostatic androgen receptor signaling, and prostatic cellular proliferation. Bco1 disruption also impacts diverse physiological end points independent of dietary carotenoid feeding, including expression of genes controlling androgen metabolism. co1 disruption significantly reduced Leydig cell number and decreased testicular mRNA expression of Hsd17b3, suggesting inhibition of testicular testosterone synthesis. Decreased androgen receptor nuclear localization in the dorsolateral prostate lobes of Bco1-/- mice. Analysis of prostatic morphology suggests a decreases in gland size and secretion, supported by reduced expression of the proliferation marker Ki-67 in Bco1-/- prostates. Genes differentially regulated in prostates of Bco1?/? mice, overview. Bco1 disruption alters prostatic morphology, reduces prostatic androgen receptor localization, and alters prostatic androgen signaling, but does not impact androgen receptor expression) [Smith 2016]
Function in Mus musculus: physiological function (beta-carotene-15,15'-dioxygenase (BCO1) cleaves dietary carotenoids at the central 15,15' double bond, most notably acting on beta-carotene to yield retinal) [Smith 2016]; malfunction (deficiency of BCO1 in the liver does not significantly affect retinol or retinyl ester concentrations compared to the wild-type group, even though retinyl ester levels tend to be lower in the absence of BCO1. BCO1-/- and wild-type female mice reveal a statistically significant decrease in retinol content in the heart, pancreas, spleen, eye and adipose tissue of the knockout females. Retinol concentrations are greater in the lungs of the BCO1-/- females compared to wild-type) [Kim 2015]
Expression in Mus musculus: mRNA is abundant at embryonic day 7, with lower expression at embryonic days 11, 13, and 15 [Redmond 2001]
Localisation in Mus musculus: cytosol [Redmond 2001, Kowatz 2013]; determination of BCMO1 subcellular localization in mouse liver, overview [Kowatz 2013]
Source tissue in Mus musculus: embryo (mRNA is abundant at embryonic day 7, with lower expression at embryonic days 11, 13 and 15) [Redmond 2001]; intestine [Redmond 2001, Seino 2008]; kidney [Redmond 2001, Lietz 2010, Kim 2015]; liver [Redmond 2001, Lietz 2010, Kowatz 2013, Amengual 2013, Lietz 2012]; small intestine [Redmond 2001]; testis [Redmond 2001, Lietz 2010, Smith 2016]; duodenum [Seino 2008, Lietz 2012]; jejunum [Seino 2008, Lietz 2012]; adipose tissue [Lietz 2010, Kim 2015]; brain [Lietz 2010]; intestine (mucosa) [Lietz 2010]; lung [Lietz 2010, Lietz 2012, Kim 2015]; stomach [Lietz 2010]; colorectal cancer cell [Pham 2013]; stellate cell (high enzyme expression) [Kowatz 2013]; adipocyte [Lietz 2012, Amengual 2011]; hepatic stellate cell [Lietz 2012]; intestinal mucosa [Lietz 2012]; white adipose tissue [Lietz 2012, Amengual 2011]; heart (beta-carotene-15,15'-dioxygenase (BCO1) protein is not expressed in adult hearts of male wild-type mice) [Lee 2014]; Bco1 tissue expression analysis [Smith 2016]; prostate [Smith 2016]; brain (adult and embryonic, very low Bco1 expression level) [Kim 2015]; embryo [Kim 2015]; eye [Kim 2015]; heart [Kim 2015]; liver (adult and embryonic, high Bco1 expression level) [Kim 2015]; mammary gland [Kim 2015]; retinoid levels in the developing liver and brain at mid-gestation, overview. BCO1-/- and wild-type female mice reveal a statistically significant decrease in retinol content in the heart, pancreas, spleen, eye and adipose tissue of the knockout females. Retinol concentrations are greater in the lungs of the BCO1-/- females compared to wild-type [Kim 2015]; pancreas [Kim 2015]; spleen [Kim 2015]
Variants in Mus musculus: D52A (more than 50% loss of activity) [Poliakov 2005]; D52A/E140A (no enzymatic activity) [Poliakov 2005]; E140A (more than 50% loss of activity) [Poliakov 2005]; E314A (little reduction in enzymatic activity) [Poliakov 2005]; E405A (no enzymatic activity) [Poliakov 2005]; E450A (little reduction in enzymatic activity) [Poliakov 2005]; E457A (about 80% loss of activity) [Poliakov 2005]; E469A (about 50% decrease in activity, cells are bleached when left growing overnight) [Poliakov 2005]; H172A (no enzymatic activity) [Poliakov 2005]; H174A (little reduction in enzymatic activity) [Poliakov 2005]; H237A (no enzymatic activity) [Poliakov 2005]; H308A (no enzymatic activity) [Poliakov 2005]; H309A (little reduction in enzymatic activity) [Poliakov 2005]; H49A (little reduction in enzymatic activity) [Poliakov 2005]; H514A (no enzymatic activity) [Poliakov 2005]; H58A (little reduction in enzymatic activity) [Poliakov 2005]; phenotype of enzyme-deficient mice, beta-carotene conversion is blocked in BCMO1-deficient mice, comparison of plasma retinol and liver retinyl esters of wild-type, heterozygous and homozygous BCMO1-deficient mice, overview [Fierce 2008]; subjection of wild type, Bco1-/-, Bco2-/-, and Bco1-/-/Bco2-/- double knock-out mice to a controlled diet providing beta-carotene as the sole source for apocarotenoid production [Amengual 2013]; mutations in any of the four conserved histidine residues His172, His237, His308 and His514 or Glu405 result in the total loss of BCMO1 activity [Lietz 2012]
Subunits in Mus musculus: x * 63859, calculation from nucleotide sequence [Redmond 2001]; x * 63859, calculated, x * 63000, SDS-PAGE [Redmond 2001]; x * 64686, calculated, x * 65000, SDS-PAGE [Kim 2007]; x * 63000, recombinant enzyme [Lietz 2010]; monomer [Kowatz 2013]
Molecular weight in Mus musculus: 63000 Da (x * 63859, calculated, x * 63000, SDS-PAGE) [Redmond 2001]; 63859 Da (x * 63859, calculation from nucleotide sequence) [Redmond 2001]; 63859 Da (x * 63859, calculated, x * 63000, SDS-PAGE) [Redmond 2001]; 64686 Da (x * 64686, calculated, x * 65000, SDS-PAGE) [Kim 2007]; 65000 Da (x * 64686, calculated, x * 65000, SDS-PAGE) [Kim 2007]; 63000 Da (x * 63000, recombinant enzyme) [Lietz 2010]
pH optimum in Mus musculus: 8 (assay at) [Fierce 2008]; 9 [Kim 2007]; 7.5-8 [Lietz 2010]
pH range in Mus musculus: 8.5 (70% of maximum activity) [Kim 2007]; 10 (70% of maximum activity) [Kim 2007]
Temperature optimum in Mus musculus: 37 °C (assay at) [Fierce 2008]; 37 °C [Kim 2007, Lietz 2010]
Temperature range in Mus musculus: 25 °C (22% of maximum activity) [Kim 2007]; 45 °C (14% of maximum activity) [Kim 2007]
Storage in Mus musculus: -20°C, 40% glycerol and presence of protease inhibitors, enzyme purified by metal affinity chromatography is stable for several weeks [Poliakov 2005]
Cloning in Mus musculus: expression in Escherichia coli [Redmond 2001, Kim 2007]; for expression in Escherichia coli cells, genetically engineered to produce beta-carotene [Oberhauser 2008]; gene bco1, quantitative PCR enzyme expression analysis [Smith 2016]
Purification in Mus musculus: recombinant enzyme [Redmond 2001]; native enzyme partially from Stellate cell cytosol [Kowatz 2013]
Application in Mus musculus: synthesis (production of retinal from beta-carotene using recombinant enzyme. The optimum pH, temperature, substrate and detergent concentrations, and enzyme amount for effective retinal production are 9.0, 37°C, 200 mg per ml beta-carotene, 5% w/v Tween 40, and 0.2 U per ml enzyme, respectively. Under optimum conditions, the recombinant enzyme produces 72 mg per ml retinal in a 15 h reaction time, with a conversion yield of 36% w/w) [Kim 2007]; synthesis (stepwise cleavage by BCO2, i.e. beta-carotene-9',10'-oxygenase, and BCO1 with beta-apo-10'-carotenol as an intermediate can provide a mechanism to tailor asymmetric carotenoids such as beta-cryptoxanthin for vitamin A production) [Amengual 2013]
Names used in Mus musculus: beta-carotene dioxygenase 1 [Redmond 2001]; beta-CD [Redmond 2001]; Bcmo1 [Poliakov 2005, Fierce 2008, Seino 2008, Lietz 2010, Pham 2013, Kowatz 2013, Lietz 2012, Amengual 2011]; beta-carotene-15,15'-monooxygenase [Fierce 2008]; beta-carotene 15,15'-monooxygenase [Seino 2008]; carotenoid oxygenase [Oberhauser 2008]; CMO1 [Oberhauser 2008]; NinaB [Oberhauser 2008]; beta,beta-carotene 15,15'-monooxygenase 1 [Lietz 2010]; beta,beta-carotene 15,15'-monooxygenase-1 [Lietz 2010]; beta,beta-carotene 15,15'-monooxygenase [Pham 2013]; beta,beta-carotene-15,15'-monooxygenase [Kowatz 2013]; BCO1 [Amengual 2013, Lee 2014, Smith 2016, Kim 2015]; beta-carotene-15,15'-oxygenase [Amengual 2013]; beta,beta-carotene 15,15-monooxygenase 1 [Lietz 2012]; BC-15,15'-oxygenase [Amengual 2011]; beta-carotene-15,15'-dioxygenase [Lee 2014, Smith 2016]; beta-carotene 15,15' oxygenase [Kim 2015]; beta-carotene 15,15'-oxygenase [Kim 2015]

Protein in Gallus gallus: studied in [Lakshamanan 1972, Devery 1994, Lietz 2010, Jlali 2014]; BCO1 (Q9I993) [Wyss 2001, Kim 2009a, Lietz 2012]
Natural substrates and products in Gallus gallus: beta-carotene + O2 -> retinal (key enzyme in the metabolism of beta,beta-carotene to vitamin A) [Wyss 2001]; beta-carotene + O2 -> retinal (two molecules retinal are formed) [Kim 2009a]; beta-carotene + O2 -> 2 retinal [Lietz 2010]; beta-carotene + O2 -> 2 all-trans-retinal [Lietz 2012]
Substrates and products in Gallus gallus: alpha-carotene + O2 -> retinal + alpha-retinal (one molecule retinal is formed) [Kim 2009a]; beta-apo-4'-carotenal + O2 -> retinal + ? (one molecule retinal is formed) [Kim 2009a]; beta-apo-8'-carotenal + O2 -> retinal + ? (one molecule retinal is formed) [Kim 2009a]; beta-cryptoxanthin + O2 -> retinal + (3R)-3-hydroxyretinal [Kim 2009a]; gamma-carotene + O2 -> retinal + acycloretinal (product: one molecule retinal is formed) [Kim 2009a]; alpha-carotene + O2 -> 2 all-trans-retinal [Lietz 2012]; beta-apo-4'-carotenal + O2 -> ? [Lietz 2012]; beta-apo-8'-carotenal + O2 -> ? [Lietz 2012]; beta-carotene + O2 -> 2 all-trans-retinal (BCMO1 cleaves at the central 15,15' position of the polyene chain producing two molecules of retinal) [Lietz 2012]; beta-cryptoxanthin + O2 -> ? [Lietz 2012]; gamma-carotene + O2 -> 2 all-trans-retinal [Lietz 2012]; substrate specificity for BCMO1, overview. BCMO1 requires at least one unsubstituted beta-ionone ring for the cleavage of carotenoid substrates, but also the presence and position of methyl groups on the polyene chain are important. Therefore, activity is limited mainly to alpha- and beta-carotene, beta-apo-carotenals and beta-cryptoxanthin. Specificity of BCMO1 towards substrates decreases in the order: beta-carotene, beta-cryptoxanthin, beta-apo-8'-carotenal, beta-apo-4'-carotenal, alpha-carotene, gamma-carotene [Lietz 2012]
Metals and ions in Gallus gallus: Fe2+ (required) [Lietz 2010]; Fe2+ (the enzyme requires Fe2+ as an essential cofactor that binds to four conserved histidine residues in the active centre) [Lietz 2012]
KM in Gallus gallus: 0.026 mM for beta-carotene [Kim 2009a]; 0.18 mM for beta-apo-4'carotenal [Kim 2009a]; 0.19 mM for beta-apo-8'carotenal [Kim 2009a]; 0.29 mM for beta-cryptoxanthin [Kim 2009a]; 0.37 mM for alpha-carotene [Kim 2009a]; 0.69 mM for gamma-carotene [Kim 2009a]; 0.026 mM for beta-carotene (pH 7.5-8.0, 37°C, recombinant enzyme) [Lietz 2010]
kcat in Gallus gallus: 0.0082 s-1 for gamma-carotene [Kim 2009a]; 0.0083 s-1 for alpha-carotene [Kim 2009a]; 0.015 s-1 for beta-apo-4'-carotenal [Kim 2009a]; 0.0183 s-1 for beta-apo-8'-carotenal [Kim 2009a]; 0.0275 s-1 for beta-carotene [Kim 2009a]; 0.0333 s-1 for beta-cryptoxanthin [Kim 2009a]
Specific activity in Gallus gallus: 0.01 µmol/min/mg (crude extract) [Kim 2009a]; 0.16 µmol/min/mg (purification step His-Trap HP) [Kim 2009a]; 0.32 µmol/min/mg (purification step Resource Q) [Kim 2009a]
Function in Gallus gallus: malfunction (a polymorphism at the beta,beta-carotene 15,15'-monooxygenase 1 (BCMO1) locus affects the response to dietary beta-carotene. Vitamin A and vitamin E status are affected by genotype or the incorporation of beta-carotene in the diet, but the effects varies according to the tissue, phenotypes, overview) [Jlali 2014]; physiological function (enzyme BCMO1 is responsible for the symmetrical cleavage of beta-carotene into retinal) [Jlali 2014]
Expression in Gallus gallus: down-regulated (addition of beta-carotene to the diet reduces the mRNA levels of BCMO1 in the liver in both genotypes, haplotypes AN57A and GN57G) [Jlali 2014]
Source tissue in Gallus gallus: intestine (mucosa) [Lakshamanan 1972, Devery 1994]; intestine (highest expression in duodenum, mRNA level in ileum is markedly low) [Wyss 2001]; kidney (only marginal activity) [Wyss 2001]; liver [Wyss 2001, Kim 2009a, Jlali 2014]; no expression in lung [Wyss 2001]; testis [Wyss 2001]; embryo [Lietz 2010]; duodenum [Jlali 2014]; muscle (pectoralis major) [Jlali 2014]
Variants in Gallus gallus: genotyping, identification of two genotypes [Jlali 2014]
Subunits in Gallus gallus: homotetramer (4 * 60000) [Kim 2009a]; x * 240000, recombinant enzyme [Lietz 2010]
Molecular weight in Gallus gallus: 50000 Da (gel filtration) [Wyss 2001]; 60000 Da (determined by SDS-PAGE) [Kim 2009a]; 61210 Da (theoretical, plus hexahistidine tag) [Kim 2009a]; 240000 Da (determined by gel filtration) [Kim 2009a]; 240000 Da (x * 240000, recombinant enzyme) [Lietz 2010]
pH optimum in Gallus gallus: 8 (activity assay) [Kim 2009a]; 8 [Lietz 2010]
Temperature optimum in Gallus gallus: 37 °C (activity assay) [Kim 2009a]; 37 °C [Lietz 2010]
Cloning in Gallus gallus: expression in Escherichia coli and in CHO cells [Wyss 2001]; into the vector pET-24a+ for expression in Escherichia coli ER2566 cells [Kim 2009a]; DNA and amino acid sequence determination and analysis, genotyping, two fully linked SNPs are identified within the proximal promoter of the BCMO1 gene at -678 and -621 upstream from the ATG codon corresponding to the substitution of two adenines (A/A) by two guanines (G/G) and defined two haplotypes, AN57A and GN57G, which segregate within chicken lines, quantitative PCR enzyme expression analysis [Jlali 2014]
Purification in Gallus gallus: by His-Trap HP affinity and Resource Q ion exchange chromatography [Kim 2009a]
Names used in Gallus gallus: beta-carotene 15,15'-monooxygenase [Kim 2009a]; Bcmo1 [Lietz 2010, Lietz 2012, Jlali 2014]; beta,beta-carotene 15,15'-monooxygenase 1 [Lietz 2010]; beta,beta-carotene 15,15'-monooxygenase-1 [Lietz 2010]; beta,beta-carotene 15,15-monooxygenase 1 [Lietz 2012]; beta,beta-carotene 15,15'-mono-oxygenase 1 [Jlali 2014]

References:
[Lakshamanan 1972] Lakshamanan, M.R.; Chansang, H.; Olson, J.A. Purification and properties of carotene 15,15-dioxygenase of rabbit intestine (1972), J. Lipid Res., 13, 477-482.
[Villard 1986] Villard, L.; Bates, C.J. Carotene dioxygenase (EC 1.13.11.21) activity in rat intestine: effects of vitamin A deficiency and of pregnancy (1986), Br. J. Nutr., 56, 115-122.
[Lakshman 1989] Lakshman, M.R.; Mychkovsky, I.; Attlesey, M. Enzymatic conversion of all-trans-beta-carotene to retinal by a cytosolic enzyme from rabbit and rat intestinal mucosa (1989), Proc. Natl. Acad. Sci. USA, 86, 9124-9128.
[Goodman 1969] Goodman, D.S.; Olson, J.A. The conversion of all-trans beta-carotene into retinal (1969), Methods Enzymol., 15, 462-475.
[Goodman 1967] Goodman, D.S.; Huang, H.S.; Kanai, M.; Shiratori, T. The enzymatic conversion of all-trans beta-carotene into retinal (1967), J. Biol. Chem., 242, 3543-3554.
[Wyss 2001] Wyss, A.; Wirtz, G.M.; Woggon, W.D.; Brugger, R.; Wyss, M.; Friedlein, A.; Riss, G.; Bachmann, H.; Hunziker, W. Expression pattern and localization of beta,beta-carotene 15,15'-dioxygenase in different tissues (2001), Biochem. J., 354, 521-529.
[Redmond 2001] Redmond, T.M.; Gentleman, S.; Duncan, T.; Yu, S.; Wiggert, B.; Gantt, E.; Cunningham, F.X. Identification, expression, and substrate specificity of a mammalian beta-carotene 15,15'-dioxygenase (2001), J. Biol. Chem., 276, 6560-6565.
[Devery 1994] Devery, J.; Milborrow, B.V. beta-Carotene-15,15'-dioxygenase (EC 1.13.11.21) isolation reaction mechanism and an improved assay procedure (1994), Br. J. Nutr., 72, 397-344.
[Grolier 1997] Grolier, P.; Duszka, C.; Borel, P.; Alexandre-Gouabau, M.C.; Azais-Braesco, V. In vitro and in vivo inhibition of beta-carotene dioxygenase activity by canthaxanthin in rat intestine (1997), Arch. Biochem. Biophys., 348, 233-238.
[During 1999] During, A.; Fields, M.; Lewis, C.G.; Smith, J.C. beta-Carotene 15,15'-dioxygenase activity is responsive to copper and iron concentrations in rat small intestine (1999), J. Am. Coll. Nutr., 18, 309-315.
[Takitani 2006] Takitani, K.; Zhu, C.L.; Inoue, A.; Tamai, H. Molecular cloning of the rat beta-carotene 15,15-monooxygenase gene and its regulation by retinoic acid (2006), Eur. J. Nutr., 45, 320-326.
[Poliakov 2005] Poliakov, E.; Gentleman, S.; Cunningham, F.X.; Miller-Ihli, N.J.; Redmond, T.M. Key role of conserved histidines in recombinant mouse beta-carotene 15,15-monooxygenase-1 activity (2005), J. Biol. Chem., 280, 29217-29223.
[Raju 2006] Raju, M.; Lakshminarayana, R.; Krishnakantha, T.P.; Baskaran, V. Micellar oleic and eicosapentaenoic acid but not linoleic acid influences the beta-carotene uptake and its cleavage into retinol in rats (2006), Mol. Cell. Biochem., 288, 7-15.
[Fierce 2008] Fierce, Y.; de Morais Vieira, M.; Piantedosi, R.; Wyss, A.; Blaner, W.S.; Paik, J. In vitro and in vivo characterization of retinoid synthesis from beta-carotene (2008), Arch. Biochem. Biophys., 472, 126-138.
[Takitani 2008a] Takitani, K.; Matsumura, H.; Nakakura, H.; Ashida, A.; Tamai, H. Expression of beta-carotene 15,15'-monooxygenase gene and retinol status in rats with puromycin aminonucleoside-induced nephrosis (2008), Biofactors, 33, 293-300.
[Takitani 2008b] Takitani, K.; Miyazaki, H.; Takaya, R.; Tamai, H. Expression of beta-carotene 15,15-monooxygenase gene and retinol status in type 2 diabetic Goto-Kakizaki rats (2008), Biofactors, 33, 77-83.
[Kim 2009a] Kim, Y.S.; Oh, D.K. Substrate specificity of a recombinant chicken beta-carotene 15,15-monooxygenase that converts beta-carotene into retinal (2009), Biotechnol. Lett., 31, 403-408.
[Seino 2008] Seino, Y.; Miki, T.; Kiyonari, H.; Abe, T.; Fujimoto, W.; Kimura, K.; Takeuchi, A.; Takahashi, Y.; Oiso, Y.; Iwanaga, T.; Seino, S. Isx participates in the maintenance of vitamin A metabolism by regulation of beta-carotene 15,15'-monooxygenase (Bcmo1) expression (2008), J. Biol. Chem., 283, 4905-4911.
[Oberhauser 2008] Oberhauser, V.; Voolstra, O.; Bangert, A.; von Lintig, J.; Vogt, K. NinaB combines carotenoid oxygenase and retinoid isomerase activity in a single polypeptide (2008), Proc. Natl. Acad. Sci. USA, 105, 19000-19005.
[Kim 2007] Kim, Y.-S.; Kim, N.-H.; Kim, H.-J.; Lee, J.-K.; Kim, S.-W.; Oh, D.-K. Effective production of retinal from beta-carotene using recombinant mouse beta-carotene 15,15'-monooxygenase (2007), Appl. Microbiol. Biotechnol., 76, 1339-1345.
[Lietz 2010] Lietz, G.; Lange, J.; Rimbach, G. Molecular and dietary regulation of beta,beta-carotene 15,15-monooxygenase 1 (BCMO1) (2010), Arch. Biochem. Biophys., 502, 8-16.
[Pham 2013] Pham, D.N.; Leclerc, D.; Levesque, N.; Deng, L.; Rozen, R. beta,beta-carotene 15,15'-monooxygenase and its substrate beta-carotene modulate migration and invasion in colorectal carcinoma cells (2013), Am. J. Clin. Nutr., 98, 413-422.
[Kowatz 2013] Kowatz, T.; Babino, D.; Kiser, P.; Palczewski, K.; von Lintig, J. Characterization of human beta,beta-carotene-15,15'-monooxygenase (BCMO1) as a soluble monomeric enzyme (2013), Arch. Biochem. Biophys., 539, 214-222.
[Amengual 2013] Amengual, J.; Widjaja-Adhi, M.A.; Rodriguez-Santiago, S.; Hessel, S.; Golczak, M.; Palczewski, K.; von Lintig, J. Two carotenoid-oxygenases contribute to mammalian pro-vitamin A metabolism (2013), J. Biol. Chem., 288, 34081-34096.
[Lietz 2012] Lietz, G.; Oxley, A.; Boesch-Saadatmandi, C.; Kobayashi, D. Importance of beta,beta-carotene 15,15-monooxygenase 1 (BCMO1) and beta,beta-carotene 9,10-dioxygenase 2 (BCDO2) in nutrition and health (2012), Mol. Nutr. Food Res., 56, 241-250.
[Amengual 2011] Amengual, J.; Gouranton, E.; van Helden, Y.G.; Hessel, S.; Ribot, J.; Kramer, E.; Kiec-Wilk, B.; Razny, U.; Lietz, G.; Wyss, A.; Dembinska-Kiec, A.; Palou, A.; Keijer, J.; Landrier, J.F.; Bonet, M.L.; von Lintig, J. Beta-carotene reduces body adiposity of mice via BCMO1 (2011), PLoS ONE, 6, e20644.
[Lee 2014] Lee, S.A.; Jiang, H.; Trent, C.M.; Yuen, J.J.; Narayanasamy, S.; Curley, R.W.; Harrison, E.H.; Goldberg, I.J.; Maurer, M.S.; Blaner, W.S. Cardiac dysfunction in beta-carotene-15,15-dioxygenase-deficient mice is associated with altered retinoid and lipid metabolism (2014), Am. J. Physiol. Heart Circ. Physiol., 307, H1675-H1684 .
[Smith 2016] Smith, J.W.; Ford, N.A.; Thomas-Ahner, J.M.; Moran, N.E.; Bolton, E.C.; Wallig, M.A.; Clinton, S.K.; Erdman, J.W. Mice lacking beta-carotene-15,15'-dioxygenase exhibit reduced serum testosterone, prostatic androgen receptor signaling, and prostatic cellular proliferation (2016), Am. J. Physiol. Regul. Integr. Comp. Physiol., 311, R1135-R1148 .
[Kim 2015] Kim, Y.K.; Zuccaro, M.V.; Costabile, B.K.; Rodas, R.; Quadro, L. Tissue- and sex-specific effects of beta-carotene 15,15' oxygenase (BCO1) on retinoid and lipid metabolism in adult and developing mice (2015), Arch. Biochem. Biophys., 572, 11-18 .
[Raghuvanshi 2015] Raghuvanshi, S.; Reed, V.; Blaner, W.S.; Harrison, E.H. Cellular localization of ?-carotene 15,15 oxygenase-1 (BCO1) and beta-carotene 9,10 oxygenase-2 (BCO2) in rat liver and intestine (2015), Arch. Biochem. Biophys., 572, 19-27 .
[Jlali 2014] Jlali, M.; Graulet, B.; Chauveau-Duriot, B.; Godet, E.; Praud, C.; Nunes, C.S.; Le Bihan-Duval, E.; Berri, C.; Duclos, M.J. Nutrigenetics of carotenoid metabolism in the chicken a polymorphism at the beta,beta-carotene 15,15'-mono-oxygenase 1 (BCMO1) locus affects the response to dietary beta-carotene (2014), Br. J. Nutr., 111, 2079-2088 .
[Takitani 2016] Takitani, K.; Miyazaki, H.; Koh, M.; Kishi, K.; Inoue, A.; Tamai, H. Dehydroepiandrosterone alters retinol status and expression of the beta-carotene 15,15'-monooxygenase and lecithin retinol acyltransferase genes (2016), J. Nutr. Sci. Vitaminol., 62, 12-18 .
[Takahashi 2015] Takahashi, H.; Kutasy, B.; Pes, L.; Paradisi, F.; Puri, P. Decidual beta-carotene-15,15'-oxygenase-1 and 2 (BCMO1,2) expression is increased in nitrofen model of congenital diaphragmatic hernia (2015), Pediatr. Surg. Int., 31, 37-43 .